Left side:
- (3S)-hydroxy-(5Z)-dodecenoyl-CoA [(S,Z)-3-hydroxydodec-5-enoyl-CoA(4−)]: CHEBI:232686; formula C33H52N7O18P3S, charge -4; SMILES CCCCCC/C=C\C[C@H](O)CC(=O)SCCNC(=O)CCNC(=O)[C@H](O)C(C)(C)COP(=O)([O-])OP(=O)([O-])OC[C@H]1O[C@@H](n2cnc3c(N)ncnc32)[C@H](O)[C@@H]1OP(=O)([O-])[O-]
- NAD(+) [NAD(1−)]: CHEBI:57540; formula C21H26N7O14P2, charge -1; SMILES NC(=O)c1ccc[n+]([C@@H]2O[C@H](COP(=O)([O-])OP(=O)([O-])OC[C@H]3O[C@@H](n4cnc5c(N)ncnc54)[C@H](O)[C@@H]3O)[C@@H](O)[C@H]2O)c1
Right side:
- 3-oxo-(5Z)-dodecenoyl-CoA [(Z)-3-oxododec-5-enoyl-CoA(4−)]: CHEBI:232696; formula C33H50N7O18P3S, charge -4; SMILES CCCCCC/C=C\CC(=O)CC(=O)SCCNC(=O)CCNC(=O)[C@H](O)C(C)(C)COP(=O)([O-])OP(=O)([O-])OC[C@H]1O[C@@H](n2cnc3c(N)ncnc32)[C@H](O)[C@@H]1OP(=O)([O-])[O-]
- NADH [NADH(2−)]: CHEBI:57945; formula C21H27N7O14P2, charge -2; SMILES NC(=O)C1=CN([C@@H]2O[C@H](COP(=O)([O-])OP(=O)([O-])OC[C@H]3O[C@@H](n4cnc5c(N)ncnc54)[C@H](O)[C@@H]3O)[C@@H](O)[C@H]2O)C=CC1
- H(+) [hydron]: CHEBI:15378; formula H, charge 1; SMILES [H+]
Reaction SMILES (left to right): CCCCCC/C=C\C[C@H](O)CC(=O)SCCNC(=O)CCNC(=O)[C@H](O)C(C)(C)COP(=O)([O-])OP(=O)([O-])OC[C@H]1O[C@@H](N2C=NC3=C2N=CN=C3N)[C@H](O)[C@@H]1OP(=O)([O-])[O-].NC(=O)C1=CC=C[N+]([C@@H]2O[C@H](COP(=O)([O-])OP(=O)([O-])OC[C@H]3O[C@@H](N4C=NC5=C4N=CN=C5N)[C@H](O)[C@@H]3O)[C@@H](O)[C@H]2O)=C1>>CCCCCC/C=C\CC(=O)CC(=O)SCCNC(=O)CCNC(=O)[C@H](O)C(C)(C)COP(=O)([O-])OP(=O)([O-])OC[C@H]1O[C@@H](N2C=NC3=C2N=CN=C3N)[C@H](O)[C@@H]1OP(=O)([O-])[O-].NC(=O)C1=CN([C@@H]2O[C@H](COP(=O)([O-])OP(=O)([O-])OC[C@H]3O[C@@H](N4C=NC5=C4N=CN=C5N)[C@H](O)[C@@H]3O)[C@@H](O)[C@H]2O)C=CC1.[H+]
Status: preliminary, chemically balanced.

Enzymes curated in Swiss-Prot (4 proteins, 4 organisms):
- Homo sapiens (Human): HADHA, Trifunctional enzyme subunit alpha, mitochondrial (P40939; physiological direction left-to-right; curator inference; PMID:1550553, PMID:38372965, PMID:8163672, PMID:8651282)
- Mus musculus (Mouse): Hadha, Trifunctional enzyme subunit alpha, mitochondrial (Q8BMS1; physiological direction left-to-right; by similarity)
- Rattus norvegicus (Rat): Hadha, Trifunctional enzyme subunit alpha, mitochondrial (Q64428; physiological direction left-to-right; by similarity)
- Sus scrofa (Pig): HADHA, Trifunctional enzyme subunit alpha, mitochondrial (Q29554; physiological direction left-to-right; by similarity)

Literature: PMID:26474213

These participants make up RHEA:83003: (3S)-hydroxy-(5Z)-dodecenoyl-CoA + NAD(+) = 3-oxo-(5Z)-dodecenoyl-CoA + NADH + H(+)
Gene Ontology function: GO:0003857 (3S)-3-hydroxyacyl-CoA dehydrogenase (NAD+) activity
Comment: Inferred from experimental evidence in parent RHEA:78919.
Specific form of: a medium-chain (3S)-3-hydroxyacyl-CoA + NAD(+) = a medium-chain 3-oxoacyl-CoA + NADH + H(+) (RHEA:78919)
